MNXR166387: reaction in the MetaNetX namespace

Reaction: reduced [NADPH--hemoprotein reductase] + O2 + L-phenylalanine = oxidized [NADPH--hemoprotein reductase] + N-hydroxy-L-phenylalanine + H2O
Not balanced or not checked.
Compounds:
- reduced [NADPH--hemoprotein reductase] (MNXM1090405; rheaG:11964)
- O2 (MNXM735438; chebi:15379), O2, charge 0, SMILES O=O
- L-phenylalanine (MNXM741664; chebi:58095), C9H11NO2, charge 0, SMILES [NH3+][C@@H](CC1=CC=CC=C1)C(=O)[O-]
- oxidized [NADPH--hemoprotein reductase] (MNXM1090406; rheaG:11965)
- N-hydroxy-L-phenylalanine (MNXM2702; chebi:58726), C9H10NO3, charge -1, SMILES O=C([O-])[C@H](CC1=CC=CC=C1)NO
- H2O (WATER; mnx:WATER), H2O, charge 0, SMILES [H]O[H]

The same reaction in each source database:
- Rhea 24992: L-phenylalanine + reduced [NADPH--hemoprotein reductase] + O2 = N-hydroxy-L-phenylalanine + oxidized [NADPH--hemoprotein reductase] + H2O + 2 H(+)
